Equation: ADP-alpha-D-ribose 1''-phosphate + H2O = ADP-D-ribose + phosphate
Left side:
- ADP-alpha-D-ribose 1''-phosphate [ADP-α-D-ribose 1''-phosphate(4−)]: CHEBI:58753; formula C15H20N5O17P3, charge -4; SMILES Nc1ncnc2c1ncn2[C@@H]1O[C@H](COP(=O)([O-])OP(=O)([O-])OC[C@H]2O[C@H](OP(=O)([O-])[O-])[C@H](O)[C@@H]2O)[C@@H](O)[C@H]1O
- H2O [water]: CHEBI:15377; formula H2O, charge 0; SMILES O
Right side:
- ADP-D-ribose [ADP-D-ribose(2−)]: CHEBI:57967; formula C15H21N5O14P2, charge -2; SMILES Nc1ncnc2c1ncn2[C@@H]1O[C@H](COP(=O)([O-])OP(=O)([O-])OC[C@H]2OC(O)[C@H](O)[C@@H]2O)[C@@H](O)[C@H]1O
- phosphate [hydrogenphosphate]: CHEBI:43474; formula HO4P, charge -2; SMILES O=P([O-])([O-])O
Reaction SMILES (left to right): NC1=NC=NC2=C1N=CN2[C@@H]1O[C@H](COP(=O)([O-])OP(=O)([O-])OC[C@H]2O[C@H](OP(=O)([O-])[O-])[C@H](O)[C@@H]2O)[C@@H](O)[C@H]1O.[H]O[H]>>NC1=C2/N=C\N([C@@H]3O[C@H](COP(=O)([O-])OP(=O)([O-])OC[C@H]4OC(O)[C@H](O)[C@@H]4O)[C@@H](O)[C@H]3O)C2=NC=N1.O=P([O-])([O-])O
Status: approved, chemically balanced.

Enzymes curated in Swiss-Prot (19 proteins, 18 organisms):
- Chikungunya virus (strain S27-African prototype) (CHIKV): (Q8JUX6; physiological direction left-to-right; experimental; PMID:19386706)
- Aspergillus clavatus (strain ATCC 1007 / CBS 513.65 / DSM 816 / NCTC 3887 / NRRL 1 / QM 1276 / 107): poa1 (A1CNH7)
- Aspergillus fischeri (strain ATCC 1020 / DSM 3700 / CBS 544.65 / FGSC A1164 / JCM 1740 / NRRL 181 / WB 181) (Neosartorya fischeri): poa1 (A1D1B7)
- Aspergillus fumigatus (strain ATCC MYA-4609 / CBS 101355 / FGSC A1100 / Af293) (Neosartorya fumigata): poa1 (Q4WRE8)
- Aspergillus oryzae (strain ATCC 42149 / RIB 40) (Yellow koji mold): poa1 (Q2UQY2)
- Candida albicans (strain SC5314 / ATCC MYA-2876) (Yeast): POA1 (Q5A1V3)
- Candida glabrata (strain ATCC 2001 / BCRC 20586 / JCM 3761 / NBRC 0622 / NRRL Y-65 / CBS 138) (Yeast) (Nakaseomyces glabratus): POA1 (Q6FXN3)
- Chaetomium globosum (strain ATCC 6205 / CBS 148.51 / DSM 1962 / NBRC 6347 / NRRL 1970) (Soil fungus): POA1 (Q2GV19)
- Debaryomyces hansenii (strain ATCC 36239 / CBS 767 / BCRC 21394 / JCM 1990 / NBRC 0083 / IGC 2968) (Yeast) (Torulaspora hansenii): POA1 (Q6BPN4)
- Histoplasma mississippiense (Darling's disease fungus): POA1 (A6QXU0)
- Lodderomyces elongisporus (strain ATCC 11503 / CBS 2605 / JCM 1781 / NBRC 1676 / NRRL YB-4239) (Yeast) (Saccharomyces elongisporus): POA1 (A5E287)
- Meyerozyma guilliermondii (strain ATCC 6260 / CBS 566 / DSM 6381 / JCM 1539 / NBRC 10279 / NRRL Y-324) (Yeast) (Candida guilliermondii): POA1 (A5DR03)
- Parastagonospora nodorum (strain SN15 / ATCC MYA-4574 / FGSC 10173) (Glume blotch fungus) (Phaeosphaeria nodorum): POA1 (Q0UHC0)
- Saccharomyces cerevisiae (strain ATCC 204508 / S288c) (Baker's yeast): POA1 (P38218); YMR087W (Q04299)
- Saccharomyces cerevisiae (strain YJM789) (Baker's yeast): POA1 (A6ZKW8)
- Scheffersomyces stipitis (strain ATCC 58785 / CBS 6054 / NBRC 10063 / NRRL Y-11545) (Yeast) (Pichia stipitis): POA1 (A3LZD1)
- Vanderwaltozyma polyspora (strain ATCC 22028 / DSM 70294 / BCRC 21397 / CBS 2163 / NBRC 10782 / NRRL Y-8283 / UCD 57-17) (Kluyveromyces polysporus): POA1 (A7TJY9)
- Yarrowia lipolytica (strain CLIB 122 / E 150) (Yeast) (Candida lipolytica): POA1 (Q6CHN5)

Literature: PMID:15684411, PMID:15722447

Enzyme classification: EC 3.1.3.84, ADP-ribose 1''-phosphate phosphatase
Cross-references: MetaCyc RXN-10034
Rhea entry RHEA:25029.
